MNXR121123: 1-acylglycerol-3-phosphate O-acyltransferase

Reaction: a 2-acyl-1-alkyl-sn-glycerol 3-phosphate (MNXM163083) + CoA (MNXM727276) = an acyl-CoA (MNXM729253) + a 1-alkyl-sn-glycerol 3-phosphate (MNXM730105)
Not balanced or not checked.
Compounds:
- a 2-acyl-1-alkyl-sn-glycerol 3-phosphate (MNXM163083; metacycM:1-Alkyl-2-acyl-glycerol-3-phosphate), C5H7O7P*2, charge -2, SMILES [*]COC[C@H](COP(=O)([O-])[O-])OC([*])=O
- CoA (MNXM727276; chebi:57287), C21H32N7O16P3S, charge -4, SMILES CC(C)(COP(=O)([O-])OP(=O)([O-])OC[C@H]1O[C@@H](N2C=NC3=C2N=CN=C3N)[C@H](O)[C@@H]1OP(=O)([O-])[O-])[C@@H](O)C(=O)NCCC(=O)NCCS
- an acyl-CoA (MNXM729253; metacycM:ACYL-COA), C22H31N7O17P3S*, charge -4, SMILES [*]C(=O)SCCNC(=O)CCNC(=O)[C@H](O)C(C)(C)COP(=O)([O-])OP(=O)([O-])OC[C@H]1O[C@@H](N2C=NC3=C2N=CN=C3N)[C@H](O)[C@@H]1OP(=O)([O-])[O-]
- a 1-alkyl-sn-glycerol 3-phosphate (MNXM730105; metacycM:1-Alkyl-sn-glycerol-3-phosphates), C4H8O6P*, charge -2, SMILES [*]COC[C@@H](O)COP(=O)([O-])[O-]
EC numbers: 2.3.1.51 (1-acylglycerol-3-phosphate O-acyltransferase)

The same reaction in each source database:
- MetaCyc RXN-17729: an acyl-CoA + a 1-alkyl-sn-glycerol 3-phosphate => a 2-acyl-1-alkyl-sn-glycerol 3-phosphate + coenzyme A
